# TyrR - Psychromonadaceae/Aeromonadales

Organism: Psychromonadaceae/Aeromonadales
Source: RegPrecise 3
Regulator type: Transcription factor
Regulation mode: activator (repressor)
Genomes: Moritella sp. PE36 (2 genes); Aeromonas hydrophila subsp. hydrophila ATCC 7966 (9 genes); Aeromonas salmonicida subsp. salmonicida A449 (6 genes); Tolumonas auensis DSM 9187 (2 genes)
Most common sites: ATGTCACAATCTATTTACAT, ATGAAACAAGTTGTTAACAA, ATGTAATTTTCTATTTACAC, GTTGATACTGCCGTTTACAT, CTGTAAATATTAGTTTCCAA, TTGTAAACATAAGTTTACAC

Regulated gene orthologs, most conserved first:
- aroF (2-keto-3-deoxy-D-arabino-heptulosonate-7-phosphate synthase I alpha (EC 2.5.1.54) # AroA I alpha): 3 of 4 genomes (AHA_1654, ASA_2704, Tola_1376)
- tyrA (Chorismate mutase I (EC 5.4.99.5) / Cyclohexadienyl dehydrogenase (EC 1.3.1.12)(EC 1.3.1.43) # AroHI/TyrAc, NAD-specific): 3 of 4 genomes (AHA_1655, ASA_2703, Tola_1377)
- hpd (4-hydroxyphenylpyruvate dioxygenase (EC 1.13.11.27)): 2 of 4 genomes (AHA_2663, ASA_2519)
- phhA (Phenylalanine-4-hydroxylase (EC 1.14.16.1)): 2 of 4 genomes (AHA_1883, ASA_2420)
- phhB (Pterin-4-alpha-carbinolamine dehydratase (EC 4.2.1.96)): 2 of 4 genomes (AHA_1884, ASA_2419)
- aroG (2-keto-3-deoxy-D-arabino-heptulosonate-7-phosphate synthase (EC 2.5.1.54)): 2 of 4 genomes (AHA_1980, ASA_1860)
- tyrR (Transcriptional regulator of aromatic amino acid biosynthesis): 1 of 4 genomes (PE36_04363)
- tyrP (Tyrosine-specific transport protein): 1 of 4 genomes (PE36_13494)
- hmgA (Homogentisate 1,2-dioxygenase (EC 1.13.11.5)): 1 of 4 genomes (AHA_2662)
- hmgC (Fumarylacetoacetase (EC 3.7.1.2)): 1 of 4 genomes (AHA_2661)
- hmgB (Maleylacetoacetate isomerase (EC 5.2.1.2)): 1 of 4 genomes (AHA_2660)

Biological process: Aromatic amino acid metabolism
Effector: Tyrosine; Phenylalanine
Regulator family: TyrR
